MNXR120740: RXN-172.c

Reaction: Gibberellin A51 + 2-oxoglutarate + O2 = CO2 + succinate + gibberellin A51-catabolite + H2O
Mass and charge balanced.
Compounds:
- Gibberellin A51 (MNXM1364246; keggC:C11865), C19H24O5, charge 0, SMILES C=C1C[C@]23C[C@H]1CC[C@H]2[C@@]12C[C@H](O)C[C@](C)(C(=O)O1)[C@H]2[C@@H]3C(=O)O
- 2-oxoglutarate (MNXM1368744; chebi:16810), C5H4O5, charge -2, SMILES O=C([O-])CCC(=O)C(=O)[O-]
- O2 (MNXM735438; chebi:15379), O2, charge 0, SMILES O=O
- CO2 (MNXM13; chebi:16526), CO2, charge 0, SMILES O=C=O
- succinate (MNXM25; chebi:30031), C4H4O4, charge -2, SMILES O=C([O-])CCC(=O)[O-]
- gibberellin A51-catabolite (MNXM8626; chebi:29600), C19H22O5, charge 0, SMILES C=C1C[C@]23C[C@H]1CC[C@H]2C1=CC(=O)C[C@@](C)(C(=O)O)[C@H]1[C@@H]3C(=O)O
- H2O (WATER; mnx:WATER), H2O, charge 0, SMILES [H]O[H]
EC numbers: 1.14.11.-; 1.14.20

The same reaction in each source database:
- MetaCyc RXN-172: gibberellin A51 + 2-oxoglutarate + dioxygen => H+ + gibberellin A51-catabolite + succinate + CO2 + H2O
- ModelSEED rxn23721 (RXN-172.c): O2 + 2-Oxoglutarate + Gibberellin A51 = H2O + CO2 + Succinate + H+ + Gibberellin A51-catabolite
